# Prodolic acid (USAN/INN)
KEGG drug D05619

## Properties
* Formula: C16H19NO3
* Exact mass: 273.1365
* Mol weight: 273.33

## Efficacy
* Anti-inflammatory

## Class
* Anti-inflammatory
* DG01504  Nonsteroidal anti-inflammatory drug (NSAID)
* DG01906  Anti-inflammatory drug, acetic acid derivatives

## Classification
* Drug groups > Anti-inflammatory > DG01504  Nonsteroidal anti-inflammatory drug (NSAID) > DG01906  Anti-inflammatory drug, acetic acid derivatives

## Cross-references
* CAS: 36505-82-5
* PubChem: 47207282
* LigandBox: D05619
* NIKKAJI: J20.019K
